Nifurtimox (USAN/INN)
KEGG drug D00833
Also called: Lampit (TN)

Properties
Formula: C10H13N3O5S
Exact mass: 287.0576
Mol weight: 287.29

Efficacy
Antiprotozoal

Diseases
Chagas disease

Class
Antiparasitic
DG01554  5-Nitrofuran antiprotozoal

Classification
Anatomical Therapeutic Chemical (ATC) classification > P ANTIPARASITIC PRODUCTS, INSECTICIDES AND REPELLENTS > P01 ANTIPROTOZOALS > P01C AGENTS AGAINST LEISHMANIASIS AND TRYPANOSOMIASIS > P01CC Nitrofuran derivatives > P01CC01 Nifurtimox
USP drug classification > Antiparasitics > Antiprotozoals > Nifurtimox
Drug groups > Antiparasitic > DG01554  5-Nitrofuran antiprotozoal
Antimicrobials > Antiparasitics > Agents against Leishmaniasis and Trypanosomiasis > Nitrofuran derivatives
New drug approvals in the USA [br08319.html] > New molecular entities and new therapeutic biological products
New drug approvals in the USA, Europe and Japan [br08328.html] > Approval dates by FDA, EMA and PMDA

Comment
Nitrofuran derivative
Treatment of Chagas' disease, sleepin sickness
Same as: C08002
ATC code: P01CC01
Product: D00833<US>

Cross-references
CAS: 23256-30-6
PubChem: 7847898
ChEBI: 7566
LigandBox: D00833
NIKKAJI: J16.764I
